Influence of the IL-33/ST2 pathway on T. canis infection
Detrimental role of IL-33/ST2 pathway sustaining a chronic eosinophil-dependent Th2 inflammatory response, tissue damage and parasite burden during Toxocara canis infection in mice. Thaís Leal-Silva, et al. PLoS Negl Trop Dis. 2021 Jul;15(7):e0009639. PMC8354467, F9

The IL-33/ST2 pathway during T. canis infection influences the increase of hepatic parasite load and eosinophilia in the acute phase of the infection, causing greater liver damage and granulomas. In the lungs, it contributes to an increase in the Th2 response, reduces the Th17 response, increases eosinophils, tissue inflammation and the number of granulomas. And in the chronic phase in the brain, it contributes to an increase in the parasite burden and tissue eosinophilic activity.

Possible Homo sapiens genes, matched automatically to the figure's text: ST2, SULT2A1, SDCBP2, IL13, IL17A, IL18
